Pathway: dTTP biosynthesis
Organism: Gillisella ampelina (strain ATCC BAA-846 / DSM 112012 / S4) (Agrobacterium vitis)

Class: Pyrimidine metabolism

Member: Thymidylate synthase, gene thyA (Avi_2822), UniProt B9JXQ5, EC 2.1.1.45
  dUMP + (6R)-5,10-methylene-5,6,7,8-tetrahydrofolate = 7,8-dihydrofolate + dTMP [RHEA:12104]
  Location: Cytoplasm
  Evidence for the pathway: by sequence model
